# The Bis-IminoUrea (BIU) Famiily (TC 2.B.91)

Transporter Classification Database family. Class 2: Electrochemical Potential-driven Transporters; subclass 2.B: Nonribosomally synthesized porters.

The Bis-IminoUrea (BIU) Famiily

Saha et al. 2019 explored bis(iminourea) derivatives (115) (see figure below). These compounds have pKa values between 6.46 and 6.18. Thus, it was expected that protonation occurs in slightly acidic pH environments, switching on the transport activity. Using chloride-selective electrode assays in model liposomes, these compounds were found to be moderately active, and a significant increase in the transport activity was found at acidic pH values. Compounds 115c and 115d were tested in model cancer (human breast cancer MCF-7 and T-47D) and normal (Baby Hamster Kidney fibroblasts BHK-21) cell lines. MTT assays showed that compounds were cytotoxic, with calculated IC50 values of 26–29 μM for the MCF-7 and T-47D cell lines. The calculated IC50 for normal cells were approximately two-fold superior, and the impact in the viability was demonstrated to be dependent on the presence of chloride in the external buffer (Davis et al. 2020).

Bis(iminourea) derivatives 116a–i.

Debasis Manna and the group reported bis(iminourea) derivatives 10a–d that possess pKa values in the range of 6.16–6.46 (see figure below).At pH 7.2, 10c and 10d are better chloride transporters than 10a and 10b as they are more lipophilic and possess electron-withdrawing substituents. A 9-fold increase in chloride transport was observed at pH 5.5 (Fig. 13b). The molecules were found to co-transport H+/Cl at pH 5.5, and the mechanism switches to OH/Cl antiport at pH 7.2.

(a) Structures of bis(iminourea) ion transporters 10a–d. (b) Mechanism of pH-dependent chloride transport.